Reaction: H2O + O2 + Pyridoxamine phosphate <-> NH3 + Pyridoxal phosphate + H2O2 (SABIO-RK)

Escherichia coli: pyridoxal 5'-phosphate synthase (EC 1.4.3.5), pdxH (P0AFI7). Source: Kinetic limitation and cellular amount of pyridoxine (pyridoxamine) 5'-phosphate oxidase of Escherichia coli K-12 (PMID 7860596).
  H2O + Pyridoxamine phosphate + O2 => H2O2 + NH3 + Pyridoxal phosphate; cofactor Riboflavin-5-phosphate; rate law Michaelis-Menten; recombinant; 37 °C; kcat 1.72 s^-1, concentration(Pyridoxamine phosphate) 0 to 0.002 M, concentration(unknown compound) 0.001 to 0.002 mg/ml, Vmax 3.37e-05 mol s^-1 g^-1, Km(Pyridoxamine phosphate) 0.000105 M, concentration(Riboflavin-5-phosphate) 2e-06 M, kcat/Km(Pyridoxamine phosphate) 1.6e+04 M^-1 s^-1
  Pyridoxamine phosphate + O2 + H2O => NH3 + Pyridoxal phosphate + H2O2; cofactor Riboflavin-5-phosphate; rate law Competitive product inhibition; recombinant; 37 °C; concentration(unknown compound) 0.001 to 0.002 mg/ml, concentration(Riboflavin-5-phosphate) 2e-06 M, Ki(Pyridoxal phosphate) 8e-06 M, concentration(Pyridoxamine phosphate) 0.002 M
  Pyridoxamine phosphate + O2 + H2O => NH3 + Pyridoxal phosphate + H2O2; inhibited by 4-Deoxypyridoxine 5'-phosphate; cofactor Riboflavin-5-phosphate; rate law Competitive inhibition; recombinant; 37 °C; concentration(unknown compound) 0.001 to 0.002 mg/ml, concentration(Riboflavin-5-phosphate) 2e-06 M, Ki(4-Deoxypyridoxine 5'-phosphate) 0.000105 M, concentration(Pyridoxamine phosphate) 0.002 M
Homo sapiens: pyridoxal 5'-phosphate synthase (EC 1.4.3.5), PNPO (Q9NVS9). Source: Metabolism of vitamin B-6 by human liver (PMID 6088736).
  O2 + H2O + Pyridoxamine phosphate => NH3 + H2O2 + Pyridoxal phosphate; tissue liver; cofactor Riboflavin-5-phosphate; rate law Michaelis-Menten; pH 8, 37 °C; Km(Pyridoxamine phosphate) 2.7e-05 M, concentration(Riboflavin-5-phosphate) 3e-06 M, Vmax 2.333e-10 mol s^-1 g^-1, concentration(Pyridoxamine phosphate) 0 to 0.001 M